Type: protein
Organism: Homo sapiens

Targets:
[this protein] down-regulates the activity of CDC42 as a GTPase-activating protein. PMID 32203420
[this protein] down-regulates the activity of RAC1 as a GTPase-activating protein. PMID 32203420

Regulator: FAM13B
Identifier: Q9NYF5
Protein name: Protein FAM13B